Reaction: lauroyl-CoA:electron-transfer flavoprotein 2,3-oxidoreductase
KEGG reaction R03857

[Equation]
Lauroyl-CoA + FAD <=> 2-trans-Dodecenoyl-CoA + FADH2

[Compounds]
- FAD (C00016, C27H33N9O15P2)
- FADH2 (C01352, C27H35N9O15P2)
- Lauroyl-CoA (C01832, C33H58N7O17P3S)
- 2-trans-Dodecenoyl-CoA (C03221, C33H56N7O17P3S)

[Substrate-product pairs]
- Lauroyl-CoA / 2-trans-Dodecenoyl-CoA (RC00052)
- FAD / FADH2 (RC00126)

[Pathways]
- Fatty acid degradation (map00071)
- Metabolic pathways (map01100)
- Fatty acid metabolism (map01212)

[Modules]
- beta-Oxidation (M00087)

[Enzymes]
- acyl-CoA oxidase (EC 1.3.3.6)
- and (EC 1.3.8.7)
- 1.3.99.14 cyclohexanone dehydrogenase (EC 1.3.8.8)
- (EC 1.3.99.-)

[Orthologs]
- acyl-CoA oxidase (ACOX1_3, POX1, K00232): human ACOX1, ACOX3; budding yeast POX1; Arabidopsis ACX3, ACX6, ACX5, AT3G06690, ACX4, ACX1, ACX2
- acyl-CoA dehydrogenase (ACADM, acd, K00249): human ACADM; Arabidopsis IBR3
- long-chain-acyl-CoA dehydrogenase (ACADL, K00255): human ACADL
- acyl-CoA dehydrogenase (fadE, K06445): E. coli fadE

[Cross-references]
- RHEA: 31042

[References]
- Campbell JW and Cronan JE Jr. The enigmatic Escherichia coli fadE gene is yafH. J Bacteriol 184:3759-64 (2002) PMID:12057976
